Pycrl: innate immunity interactions
Curated in InnateDB. Organism: Mus musculus.

Complex of 291 interactors (physical association; G3bp1 rna, Mug1 rna, Sepsecs rna, Kif24 rna, Rtn3 rna, Tmem210 rna, Bpifb5 rna, Bcas1 rna, Mamld1 rna, 4933411K16Rik rna, Mfge8 rna, Tead3 rna, Cope rna, P4htm rna, Dnttip1 rna, Rab11fip2 rna, Dnajc10 rna, Src rna, Fbxo28 rna, Fstl4 rna, Mrpl15 rna, Zc3h10 rna, Mob3b rna, Mt4 rna, Bdkrb1 rna, Hmox1 rna, 6030452D12Rik rna, Ubr3 rna, Ikbke rna, Ctnna1 rna, Dcaf7 rna, Kndc1 rna, Camk1g rna, Dcaf5 rna, Hira rna, Ranbp2 rna, Kpnb1 rna, Mink1 rna, BC025446 rna, 1700019G17Rik rna, Ddx17 rna, Taar9 rna, Pgf rna, Mapk8ip2 rna, Rps2 rna, Slc25a4 rna, Chid1 rna, Slc25a1 rna, Pycrl rna, Tmprss3 rna, Gm6460 rna, Draxin rna, Tnxb rna, Fus rna, Rangap1 rna, Stk17b rna, Gtpbp6 rna, Fgfr4 rna, Miox rna, 2310061C15Rik rna, Tnrc6c rna, Nlrc5 rna, Epn1 rna, Dlst rna, Neu1 rna, Asb13 rna, Rere rna, Luc7l2 rna, Srsf1 rna, Ccnc rna, Ebf4 rna, Chd4 rna, Mknk2 rna, Hadh rna, Scarf2 rna, 2310036O22Rik rna, Acsf2 rna, Cxcr4 rna, Ddi2 rna, Mtch2 rna, Zfp692 rna, Ifngr2 rna, March6 rna, Rundc3a rna, Snhg3 rna, Kpna2 rna, Sox15 rna, BC005537 rna, Hdac10 rna, Pcsk7 rna, Npm3 rna, Pfkl rna, Gabarap rna, Serpina10 rna, Ddx51 rna, Sdk2 rna, Csnk1g2 rna, Pi4ka rna, Rnf115 rna, Sumo3 rna, Gnpat rna, Masp2 rna, Tbrg4 rna, Vamp2 rna, Sdf2l1 rna, Alg9 rna, Cth rna, Parvg rna, Tssk5 rna, Sh3rf1 rna, Zranb2 rna, Sec24c rna, Recql5 rna, Psmd6 rna, Parl rna, Rsl24d1 rna, Rnf5 rna, Mdn1 rna, Rab4b rna, Rexo1 rna, Thumpd3 rna, Atp13a2 rna, Pou2af1 rna, Timm23 rna, Chd3 rna, Tmbim6 rna, Ifrd2 rna, Srsf5 rna, Gnas rna, Smg5 rna, Hnrnpab rna, Mal rna, Pex19 rna, Srpr rna, Rnf4 rna, Olfr1163 rna, Traf2 rna, Bap1 rna, Aspa rna, Shisa5 rna, Acaca rna, Ddx50 rna, Olfr684 rna, Rbx1 rna, Coq6 rna, Dtnb rna, Eif4g1 rna, Morc2a rna, Opn5 rna, Anapc2 rna, Lrrc33 rna, Rabggtb rna, Pdia6 rna, Tcf3 rna, Glt8d1 rna, Wdr61 rna, Inhbb rna, Adnp2 rna, Ilf3 rna, Ubp1 rna, Ranbp3 rna, R3hdm1 rna, Mcm7 rna, Xrn2 rna, Hiat1 rna, Mcm4 rna, Pa2g4 rna, P2rx4 rna, Dand5 rna, Slc29a1 rna, Elovl1 rna, Ccna2 rna, Rbm38 rna, Dtymk rna, Appbp2 rna, ORF61 rna, Mef2d rna, Mkrn1 rna, Tkt rna, Ddx49 rna, Dgkz rna, Amy1 rna, Nat10 rna, Ankzf1 rna, Cabin1 rna, Ptp4a2 rna, Lactb2 rna, Pml rna, Imp3 rna, Polr2d rna, Bst2 rna, Emd rna, 2010204K13Rik rna, D4Wsu53e rna, Lrrc71 rna, Rcl1 rna, Arhgap23 rna, Ahcy rna, Bhlhe40 rna, Cyb5r1 rna, Bag3 rna, Ivns1abp rna, Lphn1 rna, Ak2 rna, Spcs3 rna, Tug1 rna, Nedd8 rna, B4galt1 rna, Pitpnm2 rna, 2410001C21Rik rna, Actc1 rna, Rasal1 rna, Rnf123 rna, TDPOZ1 rna, 1300001I01Rik rna, Xrcc6bp1 rna, Rer1 rna, Cyb5b rna, Pcnp rna, Stmn1 rna, Nup62 rna, Gna11 rna, Ncapd2 rna, Dpp7 rna, Vipas39 rna, Arfgap1 rna, Cd72 rna, Mll2 rna, Klhdc2 rna, Mll3 rna, Rmnd1 rna, 2810008D09Rik rna, Wdr77 rna, Slc35c2 rna, Tlk2 rna, Pdcd6 rna, Irf3 rna, Rgl2 rna, Rrnad1 rna, Clk1 rna, BC005624 rna, Zcchc17 rna, Fermt3 rna, Dync1li1 rna, Ing4 rna, Ace rna, Mettl22 rna, Tef rna, Dnaja3 rna, Pafah1b3 rna, Pdcd11 rna, Atp2a1 rna, Sall1 rna, Ctsa rna, Atg4d rna, Rbm6 rna, Slc25a12 rna, Psmb7 rna, Dctn2 rna, Ino80 rna, Chtop rna, Fbxl3 rna, Bmi1 rna, Csnk1d rna, Arl1 rna, Clcn4-2 rna, Tuba3a rna, Oxct1 rna, Trim25 rna, Tbc1d23 rna, Pnp rna, Mbtd1 rna, Trim11 rna, Akt3 rna, Kif1c rna, Prpsap1 rna, Smap2 rna, Larp1 rna, Olfr456 rna, Supt4h1 rna, Spata2 rna, Uhrf1bp1l rna, Sae1 rna). rna immunoprecipitation, B cell, spleen, PMID 23553835